Thermodynamics of the reactions of UDPglucose-hexose 1-phosphate uridylyltransferase and UDPglucose 4-epimerase (EC 2.7.7.12&5.1.3.2), NIST TECRDB

-D-galactose 1-phosphate(aq) =-D-glucose 1-phosphate(aq)
  Leloir L.F.; Cardini C.E.; Cabib E.; Ann. Asoc. Quim. Argent.; 40 228 (1952). Method: paper chromatography and chemical analysis.
  - K' 3, T 310.15 K, pH 7.4, rating C